# Sbal_3352 regulon

Organism: Shewanella putrefaciens CN-32
Source: RegPrecise 3
Regulator type: Transcription factor
Size: 2 genes in 2 operons
Method: comparative genomics reconstruction; positions are relative to the first gene's start codon

Regulated operons:
- PF00583. Site: ACTGGTACTG-(14)-AGTGTACCTT-(3)-CGGTACCACA at -111 (score 14.5). Genes: PF00583 (Sputcn32_3002): GCN5-related N-acetyltransferase (GNAT) domain.
- Sbal_3352. Site: TGTGGTACCG-(14)-TTTGTATTTT-(3)-CAGTACCAGT at -53 (score 10.1). Genes: Sbal_3352 (Sputcn32_3003): Transcriptional regulator, GntR famil?.

Regulator family: GntR/MocR
Regulator locus tag: Sputcn32_3003
Regulog: Sbal_3352 - Shewanellaceae
